LINC02560 (Homo sapiens): relations recorded in Comparative Toxicogenomics Database

LINC02560 is affected by aristolochic acid A [PMID 33212167].